IKBKB (inhibitor of nuclear factor kappa B kinase subunit beta)
Homo sapiens, iPTMnet

Substrates (phosphorylation sites) (19):
- ASB8 (ankyrin repeat and SOCS box containing 8): S31 (SIGNOR); PMID 31009856
- CDKN2A (cyclin dependent kinase inhibitor 2A): S8 (SIGNOR); PMID 20152798
- CYLD (CYLD lysine 63 deubiquitinase): S418 (SIGNOR); S422 (SIGNOR); S432 (SIGNOR); S436 (SIGNOR); S439 (SIGNOR); S441 (SIGNOR); S444 (SIGNOR); PMID 15870263, 24614225
- DOK1 (docking protein 1): S439 (neXtProt); S443 (neXtProt); S446 (neXtProt); S450 (neXtProt); S439 (SIGNOR); S443 (SIGNOR); S446 (SIGNOR); S450 (SIGNOR); PMID 15574499
- FOXO3 (forkhead box O3): S644 (neXtProt); S644 (SIGNOR); PMID 15084260, 19188143
- IKBKB (inhibitor of nuclear factor kappa B kinase subunit beta): C179 (HPRD); S670 (HPRD); S672 (HPRD); S675 (HPRD); S679 (HPRD); S682 (HPRD); S689 (HPRD); S692 (HPRD); S695 (HPRD); S697 (HPRD); S705 (HPRD); S733 (HPRD); S740 (HPRD); S750 (HPRD); S756 (HPRD); S181 (RLIMS-P); S670 (SIGNOR); S672 (SIGNOR); S675 (SIGNOR); S679 (SIGNOR); S682 (SIGNOR); S689 (SIGNOR); S692 (SIGNOR); S695 (SIGNOR); S697 (SIGNOR); S705 (SIGNOR); S733 (SIGNOR); S740 (SIGNOR); S750 (SIGNOR); S756 (SIGNOR); S670 (UniProt); S675 (UniProt); S682 (UniProt); S689 (UniProt); S692 (UniProt); S695 (UniProt); S697 (UniProt); S705 (UniProt); S733 (UniProt); S740 (UniProt); S750 (UniProt); PMID 16319058, 10195894, 20068231, 18669648, 18691976, 19413330, 19651622, 19664994, 24611898, 24911653, 25195736
- IKBKE (inhibitor of nuclear factor kappa B kinase subunit epsilon): S172 (neXtProt); PMID 21138416
- IKBKG (inhibitor of nuclear factor kappa B kinase regulatory subunit gamma): S31 (HPRD); S376 (HPRD); S43 (HPRD); S31 (SIGNOR); S376 (SIGNOR); S43 (SIGNOR); S68 (SIGNOR); S85 (SIGNOR); PMID 12657630, 18691976, 17977820
- IRS1 (insulin receptor substrate 1): S268 (HPRD); S270 (HPRD); S272 (HPRD); S274 (HPRD); S307 (HPRD); S312 (HPRD); S341 (HPRD); S345 (HPRD); S527 (HPRD); S531 (HPRD); S312 (neXtProt); PMID 12351658, 18077418, 19651622, 10722755, 11606564
- LRRK2 (leucine rich repeat kinase 2): S910 (neXtProt); S935 (neXtProt); PMID 22723946
- NCOA3 (nuclear receptor coactivator 3): S857 (HPRD); PMID 15383283, 16135815, 16964243, 18669648, 19413330, 19651622, 20068231, 15302935
- NFKB1 (nuclear factor kappa B subunit 1): S924 (HPRD); S928 (HPRD); S927 (neXtProt); S923 (SIGNOR); S927 (SIGNOR); S932 (SIGNOR); PMID 10469655, 11158290, 11976329, 10022904
- NFKBIA (NFKB inhibitor alpha): S32 (HPRD); S36 (HPRD); S32 (neXtProt); S36 (neXtProt); S32 (RLIMS-P); S36 (RLIMS-P); PMID 10723127, 16319058, 8601309, 9214631, 9721103, 10783893, 9346484, 9346485
- NFKBIB (NFKB inhibitor beta): S19 (HPRD); S23 (HPRD); S19 (neXtProt); S23 (neXtProt); PMID 8657102, 9689078, 9346484, 9520401
- PFKFB3 (6-phosphofructo-2-kinase/fructose-2,6-biphosphatase 3): S269 (RLIMS-P); PMID 27585591
- RELA (RELA proto-oncogene, NF-kB subunit): S468 (SIGNOR); S536 (SIGNOR); PMID 16046471, 15489227
- TP53 (tumor protein p53): S362 (neXtProt); S366 (neXtProt); PMID 19196987
- TSC1 (TSC complex subunit 1): S487 (neXtProt); S511 (neXtProt); S487 (SIGNOR); S511 (SIGNOR); PMID 17693255, 19188143
- YWHAB (tyrosine 3-monooxygenase/tryptophan 5-monooxygenase activation protein beta): S132 (SIGNOR); PMID 16024783
